RTKI cpd (part 1 of 2)
Homo sapiens, Comparative Toxicogenomics Database, MeSH C101044

RTKI cpd results in decreased expression of protein:
- ACTA2, ERRFI1, TGFB1 (PMID 35850069)
- BIRC5, CCND1, CTNNB1 (PMID 29974605)
- CCNE1, PCNA (PMID 15923621)
- CXCL8, IL6 (PMID 26718265)
- VIM (PMID 25856345)

RTKI cpd results in increased expression of protein:
- IVL, KRT1 (PMID 18633435)
- CDH1 (PMID 25856345)
- CYLD (PMID 21109933)

RTKI cpd results in decreased phosphorylation of protein:
- MAPK1, MAPK3 (PMID 23538097)
- EGFR (PMID 15923621)
- NFE2L2 (PMID 33148531)

RTKI cpd results in increased expression of mRNA:
- CYLD (PMID 21109933)
- HBEGF (PMID 26800359)

RTKI cpd results in decreased expression of protein modified form:
- EGFR, STAT3 (PMID 29974605)

RTKI cpd results in decreased activity of protein:
- EGFR (PMID 27071941)

RTKI cpd results in increased expression of protein modified form:
- NOTCH1 (PMID 18633435)

Interactions in context:
- RTKI cpd inhibits the reaction [sodium arsenite results in increased expression of ACTA2 protein] (PMID 35850069)
- RTKI cpd inhibits the reaction [Alprenolol promotes the reaction [[ADRB1 protein co-treated with EGFR protein] results in increased phosphorylation of MAPK1 protein]] (PMID 18787115)
- RTKI cpd inhibits the reaction [Alprenolol promotes the reaction [[ADRB1 protein co-treated with EGFR protein] results in increased phosphorylation of MAPK3 protein]] (PMID 18787115)
- RTKI cpd inhibits the reaction [Alprenolol promotes the reaction [ADRB1 protein results in increased phosphorylation of EGFR protein]] (PMID 18787115)
- RTKI cpd inhibits the reaction [Carvedilol promotes the reaction [[ADRB1 protein co-treated with EGFR protein] results in increased phosphorylation of MAPK1 protein]] (PMID 18787115)
- RTKI cpd inhibits the reaction [Carvedilol promotes the reaction [[ADRB1 protein co-treated with EGFR protein] results in increased phosphorylation of MAPK3 protein]] (PMID 18787115)
- RTKI cpd inhibits the reaction [Carvedilol promotes the reaction [ADRB1 protein results in increased phosphorylation of EGFR protein]] (PMID 18787115)
- RTKI cpd inhibits the reaction [Dobutamine promotes the reaction [[ADRB1 protein co-treated with EGFR protein] results in increased phosphorylation of MAPK1 protein]] (PMID 18787115)
- RTKI cpd inhibits the reaction [Dobutamine promotes the reaction [[ADRB1 protein co-treated with EGFR protein] results in increased phosphorylation of MAPK3 protein]] (PMID 18787115)
- RTKI cpd inhibits the reaction [Dobutamine promotes the reaction [ADRB1 protein results in increased phosphorylation of EGFR protein]] (PMID 18787115)
- RTKI cpd inhibits the reaction [Cadmium Chloride results in increased cleavage of AKT1 protein] (PMID 25118938)
- RTKI cpd inhibits the reaction [EGF protein results in increased phosphorylation of and results in increased activity of AKT1 protein] (PMID 11309286)
- RTKI cpd inhibits the reaction [NTS protein results in increased phosphorylation of and results in increased activity of AKT1 protein] (PMID 15177934)
- RTKI cpd inhibits the reaction [Pyocyanine results in increased phosphorylation of AKT1 protein] (PMID 24015256)
- RTKI cpd inhibits the reaction [Tetrachlorodibenzodioxin results in increased phosphorylation of and results in increased activity of AKT1 protein] (PMID 11309286)
- RTKI cpd inhibits the reaction [TGFA protein results in increased phosphorylation of and results in increased activity of AKT1 protein] (PMID 11309286)
- RTKI cpd inhibits the reaction [[Toluene 2,4-Diisocyanate binds to ALB protein] which results in increased expression of CSF2 protein] (PMID 16908450)
- RTKI cpd inhibits the reaction [[Toluene 2,4-Diisocyanate binds to ALB protein] which results in increased expression of CXCL8 protein] (PMID 16908450)
- RTKI cpd inhibits the reaction [[Toluene 2,4-Diisocyanate binds to ALB protein] which results in increased phosphorylation of MAPK1 protein] (PMID 16908450)
- RTKI cpd inhibits the reaction [[Toluene 2,4-Diisocyanate binds to ALB protein] which results in increased phosphorylation of MAPK3 protein] (PMID 16908450)
- [RTKI cpd co-treated with AG 1879] inhibits the reaction [Nicotine results in increased expression of ALOX5 protein] (PMID 14569062)
- RTKI cpd inhibits the reaction [Nicotine results in increased expression of ALOX5 protein] (PMID 14569062)
- RTKI cpd inhibits the reaction [Iloprost results in increased expression of ANGPT1 mRNA] (PMID 16373414)
- RTKI cpd inhibits the reaction [Iloprost results in increased expression of ANGPT2 mRNA] (PMID 16373414)
- RTKI cpd inhibits the reaction [EGF protein results in decreased expression of AR protein] (PMID 16472761)
- RTKI cpd inhibits the reaction [Particulate Matter results in increased secretion of AR protein] (PMID 24555532)
- RTKI cpd inhibits the reaction [Vehicle Emissions results in increased secretion of AR protein] (PMID 24555532)
- RTKI cpd inhibits the reaction [[AREG protein co-treated with Estradiol] results in increased phosphorylation of EGFR protein] (PMID 21185374)
- RTKI cpd inhibits the reaction [4-(N-methyl-N-nitrosamino)-1-(3-pyridyl)-1-butanone results in increased phosphorylation of ATF1 protein] (PMID 16671086)
- ESR1 protein alternative form promotes the reaction [RTKI cpd inhibits the reaction [Estradiol results in decreased expression of BAX protein]] (PMID 34724321)
- RTKI cpd inhibits the reaction [Estradiol results in decreased expression of BAX protein] (PMID 34724321)
- ESR1 protein alternative form promotes the reaction [RTKI cpd inhibits the reaction [Estradiol results in increased expression of BCL2 protein]] (PMID 34724321)
- RTKI cpd inhibits the reaction [Estradiol results in increased expression of BCL2 protein] (PMID 34724321)
- RTKI cpd inhibits the reaction [antimonite results in decreased expression of BMP4 mRNA] (PMID 17400267)
- RTKI cpd inhibits the reaction [arsenite results in decreased expression of BMP4 mRNA] (PMID 17400267)
- ESR1 protein alternative form promotes the reaction [RTKI cpd inhibits the reaction [Estradiol results in decreased cleavage of CASP3 protein]] (PMID 34724321)
- RTKI cpd inhibits the reaction [Estradiol results in decreased cleavage of CASP3 protein] (PMID 34724321)
- RTKI cpd inhibits the reaction [Rosiglitazone results in increased expression of CAV1] (PMID 18507034)
- RTKI cpd inhibits the reaction [Cadmium Chloride results in increased expression of CCNB1 protein] (PMID 26385184)
- RTKI cpd inhibits the reaction [EGF protein results in increased expression of CCNB1 protein] (PMID 26385184)
- RTKI cpd inhibits the reaction [Cadmium Chloride results in increased expression of CCNE1 protein] (PMID 26385184)
- RTKI cpd inhibits the reaction [EGF protein results in increased expression of CCNE1 protein] (PMID 26385184)
- RTKI cpd inhibits the reaction [Cadmium Chloride results in increased expression of CDK1 protein] (PMID 26385184)
- RTKI cpd inhibits the reaction [EGF protein results in increased expression of CDK1 protein] (PMID 26385184)
- RTKI cpd inhibits the reaction [Cadmium Chloride results in increased expression of CDK2 protein] (PMID 26385184)
- RTKI cpd inhibits the reaction [EGF protein results in increased expression of CDK2 protein] (PMID 26385184)
- RTKI cpd inhibits the reaction [Arsenic Trioxide results in increased expression of CDKN1A protein] (PMID 16283431)
- RTKI cpd inhibits the reaction [sodium arsenite results in increased expression of CDKN1A protein] (PMID 15734884)
- RTKI cpd inhibits the reaction [4-(N-methyl-N-nitrosamino)-1-(3-pyridyl)-1-butanone results in increased phosphorylation of CREB1 protein] (PMID 16671086)
- RTKI cpd inhibits the reaction [Particulate Matter results in increased secretion of CSF2 protein] (PMID 19460412, 22581348)
- RTKI cpd inhibits the reaction [arsenite affects the localization of CTNNB1 protein] (PMID 17400267)
- RTKI cpd affects the reaction [Capsaicin results in increased secretion of CXCL8 protein] (PMID 20619260)
- RTKI cpd inhibits the reaction [Asbestos, Crocidolite results in increased secretion of CXCL8 protein] (PMID 21762757)
- RTKI cpd inhibits the reaction [calcium silicate results in increased secretion of CXCL8 protein] (PMID 21762757)
- RTKI cpd inhibits the reaction [Diacetyl results in increased expression of and results in increased secretion of CXCL8 protein] (PMID 30851105)
- RTKI cpd inhibits the reaction [hexabromocyclododecane results in increased expression of CXCL8 protein] (PMID 26718265)
- RTKI cpd inhibits the reaction [Lead results in increased expression of CXCL8 mRNA] (PMID 24106166)
- RTKI cpd inhibits the reaction [NTS protein results in increased expression of CXCL8 mRNA] (PMID 15247267)
- RTKI cpd inhibits the reaction [NTS protein results in increased secretion of CXCL8 protein] (PMID 15247267)
- RTKI cpd inhibits the reaction [Particulate Matter results in increased secretion of CXCL8 protein] (PMID 24555532)
- RTKI cpd inhibits the reaction [pentabromodiphenyl ether results in increased expression of CXCL8 protein] (PMID 24184330)
- RTKI cpd inhibits the reaction [Poly I-C results in increased secretion of CXCL8 protein] (PMID 20932985)
- RTKI cpd inhibits the reaction [Silicon Dioxide analog results in increased secretion of CXCL8 protein] (PMID 24844442)
- RTKI cpd inhibits the reaction [Vehicle Emissions results in increased secretion of CXCL8 protein] (PMID 24555532)
- [RTKI cpd results in increased expression of CYLD protein] which results in increased expression of NFKBIA protein (PMID 21109933)
- RTKI cpd inhibits the reaction [lead nitrate results in decreased expression of DNMT3A mRNA] (PMID 24639330)
- RTKI cpd inhibits the reaction [Doxorubicin results in increased expression of EDN1 mRNA] (PMID 17974986)
- RTKI cpd inhibits the reaction [EGF protein affects the localization of FOXO3 protein] (PMID 26470790)
- RTKI cpd inhibits the reaction [EGF protein results in decreased expression of and results in decreased secretion of KLK3 protein] (PMID 16472761)
- RTKI cpd inhibits the reaction [EGF protein results in increased abundance of Calcium] (PMID 11527950)
- RTKI cpd inhibits the reaction [EGF protein results in increased activity of STAT3 protein] (PMID 25841994)
- RTKI cpd inhibits the reaction [EGF protein results in increased expression of FOS protein] (PMID 19749156)
- RTKI cpd inhibits the reaction [EGF protein results in increased expression of GPER1 protein] (PMID 19749156)
- RTKI cpd inhibits the reaction [EGF protein results in increased phosphorylation of and results in increased activity of MAPK1 protein] (PMID 11309286)
- RTKI cpd inhibits the reaction [EGF protein results in increased phosphorylation of and results in increased activity of MAPK3 protein] (PMID 11309286)
- RTKI cpd inhibits the reaction [EGF protein results in increased phosphorylation of EGFR protein] (PMID 16472761, 25856345, 25969534)
- RTKI cpd inhibits the reaction [EGF protein results in increased phosphorylation of MAPK1 protein] (PMID 17656145, 25856345, 26385184)
- RTKI cpd inhibits the reaction [EGF protein results in increased phosphorylation of MAPK3 protein] (PMID 17656145, 25856345, 26385184)
- RTKI cpd inhibits the reaction [EGF protein results in increased phosphorylation of SRC protein] (PMID 25856345)
- RTKI cpd inhibits the reaction [EGF protein results in increased secretion of MMP1 protein] (PMID 17656145)
- RTKI cpd inhibits the reaction [Estradiol promotes the reaction [EGF protein results in increased phosphorylation of EGFR protein]] (PMID 21185374)
- RTKI cpd promotes the reaction [Amiodarone inhibits the reaction [EGF protein results in increased phosphorylation of EGFR protein]] (PMID 26515726)
- [NFE2L2 protein results in increased expression of EGFR protein] which results in decreased susceptibility to RTKI cpd (PMID 39179137)
- RTKI cpd inhibits the reaction [(3R)-((2,3-dihydro-5-methyl-3-((4-morpholinyl)methyl)pyrrolo-(1,2,3-de)-1,4-benzoxazin-6-yl)(1-naphthalenyl))methanone results in increased phosphorylation of EGFR protein] (PMID 20619260)
- RTKI cpd inhibits the reaction [Acrolein results in increased phosphorylation of EGFR protein] (PMID 15531749)
- RTKI cpd inhibits the reaction [Cadmium Chloride results in increased phosphorylation of EGFR protein] (PMID 26385184)
- RTKI cpd inhibits the reaction [Cadmium results in increased activity of EGFR protein] (PMID 25343777)
- RTKI cpd inhibits the reaction [Cadmium results in increased phosphorylation of EGFR protein] (PMID 26514923)
- RTKI cpd inhibits the reaction [Capsaicin results in increased phosphorylation of EGFR protein] (PMID 20619260, 20660715)
- RTKI cpd inhibits the reaction [EGFR protein binds to GPER1 protein] (PMID 19749156)
- RTKI cpd inhibits the reaction [Estradiol results in increased phosphorylation of EGFR protein] (PMID 21185374)
- RTKI cpd inhibits the reaction [lead acetate results in increased phosphorylation of EGFR protein] (PMID 19133285)
- RTKI cpd inhibits the reaction [lead nitrate results in increased phosphorylation of EGFR protein] (PMID 20850495)
- RTKI cpd inhibits the reaction [NTS protein results in increased phosphorylation of and results in increased activity of EGFR protein] (PMID 15177934)
- RTKI cpd inhibits the reaction [sodium arsenite results in increased phosphorylation of and results in increased activity of EGFR protein] (PMID 15504454)
- RTKI cpd inhibits the reaction [sodium arsenite results in increased phosphorylation of EGFR protein] (PMID 28974440, 35850069)
- [RTKI cpd results in decreased activity of EGFR protein] inhibits the reaction [Cadmium Chloride results in increased phosphorylation of FOXO3 protein] (PMID 23673518)
- [RTKI cpd results in decreased activity of EGFR protein] inhibits the reaction [Equol results in increased chemical synthesis of Oxygen] (PMID 21300668)
- [RTKI cpd results in decreased activity of EGFR protein] inhibits the reaction [Equol results in increased phosphorylation of and results in increased activity of NOS3 protein] (PMID 21300668)
- [RTKI cpd results in decreased activity of EGFR protein] inhibits the reaction [Equol results in increased phosphorylation of MAPK1 protein] (PMID 21300668)
- [RTKI cpd results in decreased activity of EGFR protein] inhibits the reaction [Equol results in increased phosphorylation of MAPK3 protein] (PMID 21300668)
- [RTKI cpd results in decreased activity of EGFR protein] inhibits the reaction [FSHB protein results in increased chemical synthesis of Hyaluronic Acid] (PMID 21520325)
- [RTKI cpd results in decreased activity of EGFR protein] inhibits the reaction [FSHB protein results in increased chemical synthesis of Progesterone] (PMID 21520325)
- [RTKI cpd results in decreased activity of EGFR protein] inhibits the reaction [Hexachlorobenzene results in increased phosphorylation of and results in increased activity of MAPK1 protein] (PMID 21205633)
- [RTKI cpd results in decreased activity of EGFR protein] inhibits the reaction [Hexachlorobenzene results in increased phosphorylation of and results in increased activity of MAPK3 protein] (PMID 21205633)
- [RTKI cpd results in decreased activity of EGFR protein] inhibits the reaction [Hexachlorobenzene results in increased phosphorylation of and results in increased activity of STAT5B protein] (PMID 21205633)
- [RTKI cpd results in decreased activity of EGFR protein] which results in decreased susceptibility to 5-methoxy-1,2-dimethyl-3-((4-nitrophenoxy)methyl)indole-4,7-dione (PMID 20433816)
- [RTKI cpd results in decreased activity of EGFR protein] which results in decreased susceptibility to FSHB protein (PMID 21520325)
- [RTKI cpd results in decreased activity of EGFR protein] which results in decreased susceptibility to Hexachlorobenzene (PMID 21205633)
- [RTKI cpd results in decreased activity of EGFR protein] which results in decreased susceptibility to Topotecan (PMID 15923621)
- RTKI cpd inhibits the reaction [sodium arsenite results in increased expression of EGR1 protein] (PMID 15292961)
- [RTKI cpd co-treated with AG-879] results in decreased phosphorylation of ERBB2 protein (PMID 18618485)
- RTKI cpd inhibits the reaction [Poly I-C results in decreased expression of F11R protein] (PMID 20932985)
- RTKI cpd inhibits the reaction [Iloprost results in increased expression of FGF2 mRNA] (PMID 16373414)
- RTKI cpd inhibits the reaction [Asbestos, Crocidolite results in increased secretion of FLT1 protein] (PMID 21762757)
- RTKI cpd inhibits the reaction [calcium silicate results in increased secretion of FLT1 protein] (PMID 21762757)
- RTKI cpd inhibits the reaction [afimoxifene results in increased expression of FOS mRNA] (PMID 19935718)
- RTKI cpd inhibits the reaction [afimoxifene results in increased expression of FOS protein] (PMID 19935718)
- RTKI cpd inhibits the reaction [Atrazine results in increased expression of FOS protein] (PMID 25616260)
- RTKI cpd inhibits the reaction [Estradiol results in increased expression of FOS protein] (PMID 15090535, 25616260)
- RTKI cpd inhibits the reaction [Genistein results in increased expression of FOS protein] (PMID 15090535)
- RTKI cpd inhibits the reaction [Quercetin results in increased expression of FOS protein] (PMID 15090535)
- RTKI cpd inhibits the reaction [TGFA protein results in increased expression of FOS protein] (PMID 19749156)
- RTKI cpd inhibits the reaction [1-(4-(6-bromobenzo(1,3)dioxol-5-yl)-3a,4,5,9b-tetrahydro-3H-cyclopenta(c)quinolin-8-yl)ethanone affects the localization of FOXO3 protein] (PMID 26470790)
- RTKI cpd inhibits the reaction [Estradiol affects the localization of FOXO3 protein] (PMID 26470790)
- RTKI cpd inhibits the reaction [lead acetate results in increased expression of GAST mRNA] (PMID 23765435)
- RTKI cpd inhibits the reaction [TGFA protein results in increased expression of GPER1 protein] (PMID 19749156)
- RTKI cpd inhibits the reaction [vanadium pentoxide results in increased expression of HBEGF mRNA] (PMID 11159045)
- RTKI cpd inhibits the reaction [arsenite results in decreased expression of HES1 mRNA] (PMID 18633435)
- RTKI cpd inhibits the reaction [arsenite results in increased expression of HMOX1 protein] (PMID 17196236)
- RTKI cpd affects the reaction [Capsaicin results in increased secretion of IL6 protein] (PMID 20619260)
- RTKI cpd inhibits the reaction [hexabromocyclododecane results in increased expression of IL6 protein] (PMID 26718265)
- RTKI cpd inhibits the reaction [pentabromodiphenyl ether results in increased expression of IL6 protein] (PMID 24184330)
- RTKI cpd inhibits the reaction [Silicon Dioxide analog results in increased secretion of IL6 protein] (PMID 24844442)
- RTKI cpd inhibits the reaction [tetrabromobisphenol A results in increased expression of IL6 protein] (PMID 26718265)
- RTKI cpd inhibits the reaction [arsenite results in decreased expression of IVL mRNA] (PMID 18633435)
- RTKI cpd inhibits the reaction [arsenite results in decreased expression of JAG1 mRNA] (PMID 18633435)
- RTKI cpd inhibits the reaction [arsenite results in decreased expression of JAG1 protein] (PMID 18633435)
- RTKI cpd results in decreased phosphorylation of and results in decreased activity of JAK3 protein (PMID 16932349)
- RTKI cpd inhibits the reaction [Acrolein results in increased phosphorylation of JUN protein] (PMID 11329622)
- RTKI cpd inhibits the reaction [arsenite results in decreased expression of KRT10 mRNA] (PMID 18633435)
- RTKI cpd inhibits the reaction [arsenite results in decreased expression of KRT10 protein] (PMID 18633435)
- RTKI cpd inhibits the reaction [4-(N-methyl-N-nitrosamino)-1-(3-pyridyl)-1-butanone results in increased phosphorylation of MAPK1 protein] (PMID 16671086)
- RTKI cpd inhibits the reaction [Acrolein results in increased phosphorylation of MAPK1 protein] (PMID 11329622)
- RTKI cpd inhibits the reaction [arsenic acid results in increased activity of MAPK1 protein] (PMID 14674888)
- RTKI cpd inhibits the reaction [arsenite results in increased activity of MAPK1 protein] (PMID 14674888)
- RTKI cpd inhibits the reaction [Asbestos, Crocidolite results in increased phosphorylation of MAPK1 protein] (PMID 21762757)
- RTKI cpd inhibits the reaction [Atrazine results in increased phosphorylation of MAPK1 protein] (PMID 25616260)
- RTKI cpd inhibits the reaction [bisphenol A results in increased phosphorylation of MAPK1 protein] (PMID 20875696, 22552965, 25312822)
- RTKI cpd inhibits the reaction [Cadmium Chloride results in increased phosphorylation of and results in increased activity of MAPK1 protein] (PMID 27071941)
- RTKI cpd inhibits the reaction [Cadmium Chloride results in increased phosphorylation of MAPK1 protein] (PMID 25744307, 26385184)
- RTKI cpd inhibits the reaction [Cadmium results in increased activity of MAPK1 protein] (PMID 25343777)
- RTKI cpd inhibits the reaction [Cadmium results in increased phosphorylation of MAPK1 protein] (PMID 26006730, 26514923)
